Relations of Homo sapiens TNIP2 in Comparative Toxicogenomics Database, through Pathway Commons
Gene-to-gene relations here were derived automatically, often by joining two papers through a shared chemical. They need not mean that one gene acts on the other.

TNIP2 has its expression controlled by INS [PMID 28628672].
TNIP2 is affected by 3-isobutyl-1-methyl-7H-xanthine [PMID 28628672]; 4,4'-sulfonyldiphenol [PMID 28628672]; Arsenic [PMID 27838757]; Copper [PMID 24690739]; N(alpha)-methyl-L-tryptophan [PMID 31054353]; Vincristine [PMID 23649840]; acrylamide [PMID 32763439]; aflatoxin B1 [PMID 22100608]; aristolochic acid A [PMID 33212167]; benzo[a]pyrene [PMID 27901495]; bisphenol F [PMID 28628672]; caffeine [PMID 35688186]; coumarin [PMID 35688186]; dexamethasone [PMID 28628672]; disulfiram [PMID 24690739]; doxorubicin [PMID 29803840]; indometacin [PMID 28628672]; motexafin gadolinium [PMID 16357179]; nickel atom [PMID 24768652, 25583101]; ozone [PMID 35430440]; sunitinib [PMID 31533062]; valproic acid [PMID 25979313, 29154799]; zinc acetate [PMID 16357179].